MIBiG BGC0000930: nivalenol, 4-acetylnivalenol

Organism: Fusarium graminearum (NCBI taxon 5518)
Biosynthetic class: terpene
Locus: AF336365.2
Annotation: completeness unknown, quality questionable.

Compounds
- nivalenol: also called NIV; class Sesquiterpenoid; SMILES CC1=C[C@H]2O[C@@H]3[C@H](O)[C@@H](O)[C@](C)([C@@]2(CO)[C@H](O)C1=O)[C@]31CO1; structure evidence: Mass spectrometry [doi:10.1128/aem.68.5.2148-2154.2002]; database ids chembl:CHEMBL509655, chemspider:29515, pubchem:5284433
- 4-acetylnivalenol: also called Fusarenone-X, Fusarenon X, Fusarenone X, FUS-X, 4-ANIV, 4-acetyl nivalenol, 4-acetyl-NIV, Fusarenon-X; class Sesquiterpenoid; SMILES CC(=O)O[C@@H]1C[C@@H](O)[C@H]2O[C@@H]3C=C(C)C(=O)[C@@H](O)[C@]3(CO)[C@]1(C)[C@@]21CO1; structure evidence: Mass spectrometry [doi:10.1128/aem.68.5.2148-2154.2002]; database ids pubchem:304599, chembl:CHEMBL2251641, chemspider:269377

Genes, in cluster order
- Tri8 (AAK53574.1): TRI8
- Tri7 (AAK53575.1): TRI7
- Tri3 (AAK53576.1): 15-decalonectrin 15-O-acetyltransferase
- Tri4 (AAK53577.1): trichodiene oxygenase. predicted role: biosynthetic, additional; domains p450
- Tri6 (AAK53578.1): transcription factor
- Tri5 (AAK53579.1): trichodiene synthase. predicted role: biosynthetic; domains trichodiene_synth
- Tri11 (AAK53580.1): isotrichodermin C-15 hydroxylase. predicted role: biosynthetic, additional; domains p450
- Tri102 (AAK53581.1): trichothecene efflux pump. predicted role: transport
- Tri13 (AAM22490.1): putative cytochrome p450 monooxygenase. predicted role: biosynthetic, additional; domains p450

References: PMID 11425709, PMID 11976083, PMID 26940955, PMID 29649280, doi:10.1128/aem.68.5.2148-2154.2002